2-((3-acrylamido-4-methylphenyl)amino)-N-(2-methyl-5-(3,4,5-trimethoxybenzamido)phenyl)-4-(methylamino)pyrimidine-5-carboxamide
Homo sapiens, Comparative Toxicogenomics Database, MeSH C000621655

2-((3-acrylamido-4-methylphenyl)amino)-N-(2-methyl-5-(3,4,5-trimethoxybenzamido)phenyl)-4-(methylamino)pyrimidine-5-carboxamide results in decreased phosphorylation of protein:
- AKT1 (PMID 34813779)

Effects on cell and tissue processes:
- [[2-((3-acrylamido-4-methylphenyl)amino)-N-(2-methyl-5-(3,4,5-trimethoxybenzamido)phenyl)-4-(methylamino)pyrimidine-5-carboxamide results in increased cellular response to xenobiotic stimulus] which results in increased susceptibility to Vemurafenib] which results in decreased cellular metabolic process, in Skin, Cell Line, Tumor (PMID 34813779)
- 2-((3-acrylamido-4-methylphenyl)amino)-N-(2-methyl-5-(3,4,5-trimethoxybenzamido)phenyl)-4-(methylamino)pyrimidine-5-carboxamide results in increased cellular response to xenobiotic stimulus, in Skin, Cell Line, Tumor (PMID 34813779)
- [2-((3-acrylamido-4-methylphenyl)amino)-N-(2-methyl-5-(3,4,5-trimethoxybenzamido)phenyl)-4-(methylamino)pyrimidine-5-carboxamide results in increased cellular response to xenobiotic stimulus] which results in increased susceptibility to Vemurafenib, in Skin, Cell Line, Tumor (PMID 34813779)
